Compound: 1,2-beta-D-Glucan
KEGG compound C02490
Also called: [(1->2)-beta-D-Glucosyl]n

[Properties]
Formula: (C6H10O5)n

[Reactions]
1,2-beta-D-Glucan(n) + (n-2) Orthophosphate <=> Sophorose + (n-2) D-Glucose 1-phosphate (R11128, EC 2.4.1.333)
1,2-beta-D-Glucan + H2O <=> Sophorose + 1,2-beta-D-Glucan (R12634, EC 3.2.1.214)
1,2-beta-D-Glucan + D-Glucoside <=> 1,2-beta-D-Glucan + beta-D-Glucosyl-(1->2)-D-glucoside (R13124, EC 2.4.1.391)

[Cross-references]
PubChem: 5503
ChEBI: 27517
